Glycine biosynthesis in Bifidobacterium adolescentis (strain ATCC 15703 / DSM 20083 / NCTC 11814 / E194a)

Class: Amino-acid biosynthesis

Sub-pathway: glycine from L-serine
Step 1 of 1: Serine hydroxymethyltransferase, gene glyA (BAD_0902), UniProt A1A1V0, EC 2.1.2.1
  (6R)-5,10-methylene-5,6,7,8-tetrahydrofolate + glycine + H2O = (6S)-5,6,7,8-tetrahydrofolate + L-serine [RHEA:15481]
  Cofactors: pyridoxal 5'-phosphate
  Location: Cytoplasm
  Function: Catalyzes the reversible interconversion of serine and glycine with tetrahydrofolate (THF) serving as the one-carbon carrier. This reaction serves as the major source of one-carbon groups required for the biosynthesis of purines, thymidylate, methionine, and other important biomolecules. Also exhibits THF-independent aldolase activity toward beta-hydroxyamino acids, producing glycine and aldehydes, via a retro-aldol mechanism.
  Evidence for the pathway: by sequence model
